Photoreceptor metabolic reprogramming: current understanding and therapeutic implications
Photoreceptor metabolic reprogramming: current understanding and therapeutic implications. Warren W. Pan, et al. Commun Biol. 2021;4:245. PMC7904922, Fig. 4

This cartoon summarizes the proteins in the mTOR pathway that have been shown to be important in photoreceptor survival. Upon growth factor or insulin binding, PI3K (phosphosinositide 3-kinase) promotes AKT activation, which by inhibiting the inhibitor TSC1/2 (tuberous sclerosis complex protein 1/2) complex, activates mTORC1 (mammalian target of rapamycin complex 1) and stimulates eukaryotic translation initiation factor 4E-binding protein 1 (4E-BP1), ribosomal protein S6 kinase beta-1 (S6K1), and hypoxia-inducible factor 1 alpha (HIF-1α). S6K1 and HIF-1α increase glycolytic machinery and aerobic glycolysis,. Sirtuin 6 (SIRT6) also inhibits HIF-1α. PTEN (phosphatase and tension homolog deleted on chromosome ten) inhibits PI3K-mediated activation of AKT, which also directly regulates key glycolytic machinery, or controls transcription factors that promote the expression aerobic glycolysis components. The nutrient sensor adenosine monophosphate activated protein kinase (AMPK) decreases mTOR signaling by activating TSC1/2 and inhibiting mTORC1 and activates PGC-1α (PPARγ coactivator proliferator-activated receptor gamma coactivator 1 alpha), to promote oxidative phosphorylation (OXPHOS) and mitochondrial health in conjunction with PPARγ. Genes mutated or deleted from PRs involved in this pathway are detailed in red (PTEN, PI3K, SIRT6, TSC1, and PGC-1α) with their associated retinal phenotypes nearby in red if neurodegenerative and green if neuroprotective. These specific mutations and references are detailed in Table .

Text mining of the figure suggests these Homo sapiens genes: PTEN, TSC1, HIF1A, SIRT6
